Type: protein
Organism: Homo sapiens

Curated causal relations that act on it:
ANK1 (Ankyrin-1) down-regulates the activity of [this protein] by binding.
  Evidence (PMID 28487373; Homo sapiens): These results suggest that sAnk1 interacts with [this protein] both directly and in complex with SERCA1 and reduces [this protein]'s inhibitory effect on SERCA1 activity.

CAMK2A (Calcium/calmodulin-dependent protein kinase type II subunit alpha) down-regulates the activity of [this protein] by phosphorylation at Thr5 (tRELFLNF).
  Evidence (PMID 23455424; Rattus norvegicus): [this protein] is also phosphorylated by CaMKII at Thr 5, and a phosphorylation mimic (Thr5Glu mutation) abolishes the inhibitory function of ectopically expressed [this protein] in adult rat ventricular myocytes  Thr 5 interacts with SERCA Trp 932, and phosphorylation at this site would cause a steric clash that destabilizes binding

Regulated entity: SLN
Identifier: O00631
Protein name: Sarcolipin